Pathway: chorismate biosynthesis
Organism: Rhodopseudomonas palustris (strain HaA2)

Class: Metabolic intermediate biosynthesis

Sub-pathway: chorismate from D-erythrose 4-phosphate and phosphoenolpyruvate
Step 3 of 7: 3-dehydroquinate dehydratase, gene aroQ (RPB_3018), UniProt Q2IVP0, EC 4.2.1.10
  3-dehydroquinate = 3-dehydroshikimate + H2O [RHEA:21096]
  Evidence for the pathway: by sequence model
Step 4 of 7: Shikimate dehydrogenase (NADP(+)), gene aroE (RPB_1302), UniProt Q2J0J8, EC 1.1.1.25
  shikimate + NADP(+) = 3-dehydroshikimate + NADPH + H(+) [RHEA:17737]
  Function: Involved in the biosynthesis of the chorismate, which leads to the biosynthesis of aromatic amino acids. Catalyzes the reversible NADPH linked reduction of 3-dehydroshikimate (DHSA) to yield shikimate (SA).
  Evidence for the pathway: by sequence model
Step 6 of 7: 3-phosphoshikimate 1-carboxyvinyltransferase, gene aroA (RPB_0643), UniProt Q2J2F6, EC 2.5.1.19
  3-phosphoshikimate + phosphoenolpyruvate => 5-O-(1-carboxyvinyl)-3-phosphoshikimate + phosphate [RHEA:21256]
  Location: Cytoplasm
  Evidence for the pathway: by sequence model
Step 7 of 7: Chorismate synthase, gene aroC (RPB_1212), UniProt Q2J0T8, EC 4.2.3.5
  5-O-(1-carboxyvinyl)-3-phosphoshikimate = chorismate + phosphate [RHEA:21020]
  Cofactors: FMNH2
  Function: Catalyzes the anti-1,4-elimination of the C-3 phosphate and the C-6 proR hydrogen from 5-enolpyruvylshikimate-3-phosphate (EPSP) to yield chorismate, which is the branch point compound that serves as the starting substrate for the three terminal pathways of aromatic amino acid biosynthesis. This reaction introduces a second double bond into the aromatic ring system.
  Evidence for the pathway: by sequence model
